Organism: Homo sapiens
Source: OmniPath, functional category of intercellular communication
Parent category: ligand

Members (1):
1. TGFB1

Category: tgf beta